Efhd1 (MGI:MGI:1921607)
Organism: Mus musculus
Type: Gene Ontology causal activity model

Annotated activities:
- Efhd1 acts causally upstream of or within neuron projection development [PMID 16336229]
Other statements:
- Efhd1 (located in mitochondrial inner membrane) [PMID 16336229]
- Efhd1 (located in mitochondrion) [PMID 18614015]